Relations of Homo sapiens PPARA in Comparative Toxicogenomics Database, through Pathway Commons (part 1 of 2)
Pathway Commons computed the links between genes from records about chemicals. Many just mean that two genes share a chemical or a treatment in the cited papers.

PPARA catalyses a step that precedes the step catalysed by AGT [PMID 16003179, 20404010]; HMGCS2 [PMID 20404010, 27816970]; LPL [PMID 15910848, 20404010]; PPARD [PMID 20404010, 29289645].
PPARA changes the state of ADIPOQ [PMID 20404010, 24802182]; AGER [PMID 19833897, 20404010]; ALB [PMID 16313995, 20404010]; APOB [PMID 19489629, 20404010]; APOE [PMID 20404010, 24802182]; AZGP1 [PMID 20404010, 24802182]; BID [PMID 12388107, 19587355, 20404010]; C1R [PMID 20404010, 24802182]; C1S [PMID 20404010, 24802182]; CALU [PMID 20404010, 24802182]; CASP1 [PMID 20404010, 27783111, 35607288, 35961541]; CASP3 [PMID 16917840, 17309078, 18004065, 20404010, 22524206, 23453443 and 9 more]; CASP9 [PMID 20404010, 30431688]; CCL2 [PMID 16600694, 17665966, 19158351, 20404010, 22036992, 23329836 and 1 more]; CEACAM1 [PMID 19924377, 20404010]; CEBPA [PMID 20404010, 24376792]; CEBPB [PMID 20404010, 24376792]; CEBPD [PMID 20404010, 24376792]; CFL1 [PMID 20404010, 24802182]; CHD2 [PMID 20404010, 29042441]; COL1A1 [PMID 20404010, 24802182]; COL1A2 [PMID 20404010, 24802182]; COL3A1 [PMID 20404010, 24802182]; COL4A2 [PMID 20404010, 24802182]; COL5A1 [PMID 20404010, 24802182].
PPARA changes the state of COL6A1 [PMID 20404010, 24802182]; COL6A2 [PMID 20404010, 24802182]; CTSL [PMID 20404010, 24802182]; CXCL5 [PMID 20404010, 32613381]; CXCL8 [PMID 17665966, 20404010, 21075133, 21682256, 35264022]; DAXX [PMID 14505347, 20404010]; EDN1 [PMID 20404010, 24376792]; ENO1 [PMID 20404010, 24802182]; ENO2 [PMID 20404010, 24802182]; EP300 [PMID 20404010, 25192544]; ERBB2 [PMID 18655187, 20404010]; FN1 [PMID 16320596, 20404010, 21829520, 24802182]; GCG [PMID 838844, 20404010]; GH1 [PMID 838844, 20404010]; GHRL [PMID 15998659, 20404010, 28834253]; GPT [PMID 20404010, 37586544]; GSDMD [PMID 20404010, 35607288]; GSN [PMID 20404010, 24802182]; HBB [PMID 20404010, 25679220, 28911973]; HCAR2 [PMID 15929991, 20404010]; HIBCH [PMID 20404010, 24802182]; HIF1A [PMID 20404010, 25192544]; HMGB1 [PMID 19833897, 20404010]; HNF4A [PMID 17992261, 20404010]; HP [PMID 20404010, 24802182].
PPARA changes the state of HSP90AA1 [PMID 18655187, 20404010]; HSP90B1 [PMID 20404010, 24802182]; HSPB1 [PMID 20404010, 24802182]; ICAM1 [PMID 15304054, 20404010]; IL18 [PMID 20404010, 34212273, 35607288]; IL1B [PMID 19861503, 20404010, 26341651, 30031708, 30802477, 31838053 and 4 more]; IL6 [PMID 14766238, 15304054, 15528032, 17665966, 20404010, 21682256 and 9 more]; INS [PMID 838844, 9032110, 10430617, 10967106, 15153144, 15531508 and 23 more]; IRS1 [PMID 10430617, 20404010]; JUN [PMID 19833897, 20404010, 28478229]; KCNMA1 [PMID 20404010, 21413024]; KCNMB1 [PMID 20404010, 21413024]; MAFA [PMID 20404010]; MAP3K5 [PMID 14505347, 20404010]; MMP1 [PMID 20404010]; MMP2 [PMID 20404010, 26179980]; MMP9 [PMID 20404010, 21075133, 28478229]; MTOR [PMID 20404010]; NAMPT [PMID 20404010, 23536823]; NCOR1 [PMID 20404010, 33930463]; NR2F1 [PMID 17992261, 20404010]; PAIP2 [PMID 12820898, 20404010]; PARP1 [PMID 17309078, 20404010, 28478229]; PEBP1 [PMID 20404010, 24802182]; PIK3R1 [PMID 10430617, 20404010].
PPARA changes the state of PKM [PMID 20404010, 23086999]; PPARGC1A [PMID 20404010, 35445903]; PPY [PMID 15998659, 20404010]; PSMB5 [PMID 20404010, 24802182]; PTGDS [PMID 20404010, 24802182]; PTK2 [PMID 16917840, 17065336, 17309078, 18973755, 19767878, 19892008 and 10 more]; PYY [PMID 15998659, 20404010]; RELA [PMID 19833897, 20404010, 28478229, 33930463]; S100A12 [PMID 19833897, 20404010]; S100A8 [PMID 19833897, 20404010]; S100A9 [PMID 20404010, 24802182]; SELE [PMID 15304054, 20404010]; SERPINE1 [PMID 16320596, 20404010]; SERPINF1 [PMID 20404010, 24802182]; SHBG [PMID 17992261, 20404010]; SIRT1 [PMID 20404010, 24451382]; SLC2A5 [PMID 12820898, 20404010]; SOD1 [PMID 12626432, 20404010]; SOD2 [PMID 17309078, 20404010, 24802182]; SRI [PMID 20404010, 33930463]; TAGLN [PMID 20404010, 24802182]; TAS1R1 [PMID 20404010, 33992720]; TAS1R2 [PMID 20404010, 33992720]; TAS1R3 [PMID 20404010, 33992720]; TCF19 [PMID 20404010, 29042441].
PPARA changes the state of TGFB1 [PMID 17199790, 20404010]; TIMP1 [PMID 20404010, 24802182]; TNF [PMID 11726202, 20404010, 21075133, 26341651, 30031708, 30802477 and 5 more]; TNFRSF11B [PMID 19924377, 20404010]; TXN [PMID 20404010, 24802182]; UCHL3 [PMID 20404010, 24802182]; VCAM1 [PMID 15304054, 20404010]; VEGFA [PMID 12147617, 20404010]; VIM [PMID 20404010, 24802182]; XBP1 [PMID 20404010, 31022492]; XRCC5 [PMID 20404010, 22926048]; XRCC6 [PMID 20404010, 22926048]; YY1 [PMID 20404010, 35445903].
PPARA controls consumption of linoleic acid [PMID 20404010].
PPARA controls expression of AAAS [PMID 19710929]; AADAC [PMID 16197558, 19710929]; AAMP [PMID 19710929]; ABAT [PMID 19710929]; ABCA1 [PMID 12595494, 18489776, 19710929, 21554872]; ABCB1 [PMID 19710929]; ABCC2 [PMID 19710929]; ABCC3 [PMID 19710929]; ABCC4 [PMID 19710929]; ABCD2 [PMID 19710929]; ABCG1 [PMID 19710929]; ABCG2 [PMID 19710929]; ABHD15 [PMID 19710929]; ABHD2 [PMID 19710929]; ABHD3 [PMID 16197558]; ABHD4 [PMID 19710929]; ABHD5 [PMID 19710929]; ABHD8 [PMID 19710929]; ACAD9 [PMID 19710929]; ACADM [PMID 16197558, 19710929, 19751795]; ACADVL [PMID 16197558]; ACBD4 [PMID 19710929]; ACD [PMID 19710929]; ACE2 [PMID 19710929]; ACHE [PMID 19710929].
PPARA controls expression of ACOT7 [PMID 19710929]; ACOX1 [PMID 19710929, 20110263, 24752549, 34861291]; ACOX2 [PMID 28242381]; ACSL1 [PMID 16197558, 19710929, 24752549]; ACSL5 [PMID 19710929]; ACSM3 [PMID 19710929]; ACTG2 [PMID 19710929]; ACY3 [PMID 19710929]; ADAM15 [PMID 19710929]; ADAP2 [PMID 19710929]; ADI1 [PMID 19710929]; AFAP1 [PMID 19710929]; AFAP1L1 [PMID 19710929]; AFM [PMID 19710929]; AFP [PMID 19710929]; AGPS [PMID 19710929]; AGXT [PMID 19710929]; AK3 [PMID 19710929]; AKAP9 [PMID 19710929]; AKR1B10 [PMID 19710929]; AKR1C1 [PMID 19710929]; AKR7A2 [PMID 19710929]; ALAS1 [PMID 11267664, 18719978, 19710929]; ALDH3A1 [PMID 19710929]; ALDH6A1 [PMID 19710929].
PPARA controls expression of ALDH7A1 [PMID 19710929]; ALG3 [PMID 19710929]; ANAPC10 [PMID 19710929]; ANGPTL1 [PMID 19710929]; ANGPTL4 [PMID 16197558, 19710929, 19934321]; ANKEF1 [PMID 19710929]; ANKRD1 [PMID 19710929, 20110263]; ANKRD11 [PMID 19710929]; ANKRD13A [PMID 19710929]; ANKRD13D [PMID 19710929]; ANKRD35 [PMID 19710929]; ANKRD44 [PMID 19710929]; ANO7 [PMID 19710929]; ANXA10 [PMID 19710929]; ANXA13 [PMID 19710929]; ANXA9 [PMID 19710929]; AP3S2 [PMID 19710929]; APBB1IP [PMID 19710929]; APLF [PMID 19710929]; APOA1 [PMID 7983038, 9748239]; APOA2 [PMID 19710929]; APOA5 [PMID 19710929]; APOBEC4 [PMID 19710929]; APRT [PMID 19710929]; AQP3 [PMID 16197558, 19710929].
PPARA controls expression of ARAP1 [PMID 19710929]; ARF5 [PMID 19710929]; ARFIP2 [PMID 19710929]; ARHGAP18 [PMID 19710929]; ARHGAP21 [PMID 19710929]; ARHGAP23 [PMID 19710929]; ARHGAP24 [PMID 19710929]; ARHGEF16 [PMID 19710929]; ARHGEF40 [PMID 19710929]; ARHGEF6 [PMID 19710929]; ARID5B [PMID 19710929]; ARK2C [PMID 19710929]; ARL3 [PMID 19710929]; ARL5B [PMID 19710929]; ARMC3 [PMID 19710929]; ARMC6 [PMID 19710929]; ARMC9 [PMID 19710929]; ARMCX2 [PMID 19710929]; ARPC4 [PMID 19710929]; ARPP21 [PMID 19710929]; ARRDC4 [PMID 19710929]; ART4 [PMID 19710929]; ARV1 [PMID 19710929]; ASB9 [PMID 19710929]; ASCC1 [PMID 16197558].
PPARA controls expression of ASCL1 [PMID 19710929]; ASGR1 [PMID 19710929]; ASIC4 [PMID 19710929]; ASL [PMID 19710929]; ASPA [PMID 19710929]; ASPH [PMID 19710929]; ASZ1 [PMID 19710929]; ATAD2 [PMID 19710929]; ATF7IP2 [PMID 19710929]; ATP1A1 [PMID 19710929]; ATP1B2 [PMID 19710929]; ATP1B4 [PMID 19710929]; ATP6V1H [PMID 19710929]; ATP8B2 [PMID 19710929]; ATP9A [PMID 19710929]; ATXN3 [PMID 19710929]; AZIN1 [PMID 19710929]; B3GNT9 [PMID 19710929]; B4GALNT1 [PMID 19710929]; B4GALT4 [PMID 19710929]; BAD [PMID 19710929]; BATF2 [PMID 19710929]; BBS12 [PMID 19710929]; BCAR1 [PMID 19710929]; BCAT2 [PMID 19710929].
PPARA controls expression of BCHE [PMID 19710929]; BCL2L12 [PMID 19710929]; BCL7C [PMID 19710929]; BET1 [PMID 19710929]; BHMT [PMID 19710929]; BHMT2 [PMID 19710929]; BICC1 [PMID 19710929]; BICDL2 [PMID 19710929]; BIN3 [PMID 19710929]; BLMH [PMID 19710929]; BLVRA [PMID 19710929]; BMAL2 [PMID 19710929]; BMP15 [PMID 19710929]; BMP2 [PMID 19710929]; BMP2K [PMID 19710929]; BRAF [PMID 19710929]; BRD7 [PMID 19710929]; BRINP3 [PMID 19710929]; BRMS1 [PMID 19710929]; BRS3 [PMID 17355223]; BRWD3 [PMID 19710929]; BTBD10 [PMID 19710929]; BTBD6 [PMID 19710929]; BUB1B [PMID 19710929]; BZW2 [PMID 19710929].
PPARA controls expression of C1QA [PMID 19710929]; C2CD2 [PMID 19710929]; C2CD6 [PMID 19710929]; C8G [PMID 19710929]; CA11 [PMID 19710929]; CA12 [PMID 19710929]; CA2 [PMID 19710929]; CABP2 [PMID 19710929]; CACNG7 [PMID 19710929]; CALM1 [PMID 19710929]; CALM3 [PMID 19710929]; CALML4 [PMID 19710929]; CAMK2A [PMID 19710929]; CAPN10 [PMID 19710929]; CAPN5 [PMID 19710929]; CAPN6 [PMID 19710929]; CAPN7 [PMID 19710929]; CAPRIN2 [PMID 19710929]; CASP6 [PMID 19710929]; CASTOR1 [PMID 19710929]; CAT [PMID 16197558, 19710929]; CAV1 [PMID 19710929]; CAV2 [PMID 19710929]; CAVIN3 [PMID 19710929]; CBFA2T3 [PMID 19710929].
PPARA controls expression of CBLB [PMID 19710929]; CCDC127 [PMID 19710929]; CCDC150 [PMID 19710929]; CCDC160 [PMID 19710929]; CCDC22 [PMID 19710929]; CCDC38 [PMID 19710929]; CCDC51 [PMID 19710929]; CCDC61 [PMID 19710929]; CCDC63 [PMID 19710929]; CCDC88A [PMID 19710929]; CCDC92 [PMID 19710929]; CCL11 [PMID 15531761]; CCL20 [PMID 19710929]; CCN1 [PMID 19710929]; CCN2 [PMID 19710929]; CCNB1 [PMID 19710929]; CCND1 [PMID 19710929]; CCNO [PMID 19710929]; CCNQ [PMID 19710929]; CCNT1 [PMID 19710929]; CCS [PMID 19710929]; CD163 [PMID 19710929]; CD2BP2 [PMID 19710929]; CD68 [PMID 19710929]; CD70 [PMID 19710929].
PPARA controls expression of CD74 [PMID 19710929]; CD79B [PMID 19710929]; CDAN1 [PMID 19710929]; CDC42BPA [PMID 19710929]; CDC42EP4 [PMID 19710929]; CDC6 [PMID 19710929]; CDCA7 [PMID 19710929]; CDH1 [PMID 23978332]; CDH6 [PMID 19710929]; CDK20 [PMID 19710929]; CDK6 [PMID 19710929]; CDKN1C [PMID 19710929]; CDKN2A [PMID 19710929]; CDKN2B [PMID 19710929]; CDO1 [PMID 19710929]; CDSN [PMID 19710929]; CDX1 [PMID 19710929]; CEACAM21 [PMID 19710929]; CEBPA [PMID 16197558, 19710929]; CEBPD [PMID 19710929]; CENPE [PMID 19710929]; CENPO [PMID 19710929]; CEP135 [PMID 19710929]; CEP55 [PMID 19710929]; CEP83 [PMID 19710929].
PPARA controls expression of CERK [PMID 19710929]; CERS4 [PMID 19710929]; CERS5 [PMID 19710929]; CHCHD7 [PMID 19710929]; CHIT1 [PMID 19710929]; CHKA [PMID 19710929]; CHL1 [PMID 19710929]; CHSY1 [PMID 19710929]; CILP [PMID 19710929]; CINP [PMID 19710929]; CISD2 [PMID 19710929]; CKAP2 [PMID 19710929]; CLASRP [PMID 19710929]; CLDN14 [PMID 19710929]; CLDN16 [PMID 19710929]; CLDN2 [PMID 19710929]; CLDN3 [PMID 19710929]; CLDN7 [PMID 19710929]; CLEC10A [PMID 19710929]; CLVS2 [PMID 19710929]; CMTM3 [PMID 19710929]; CMTM5 [PMID 19710929]; CMTM7 [PMID 19710929]; CMTM8 [PMID 19710929]; CNRIP1 [PMID 19710929].
PPARA controls expression of COG3 [PMID 19710929]; COL16A1 [PMID 19710929]; COL4A5 [PMID 19710929]; COL5A2 [PMID 19710929]; COMTD1 [PMID 19710929]; COPG2 [PMID 19710929]; COPZ2 [PMID 19710929]; COQ8A [PMID 19710929]; CORO1B [PMID 19710929]; CORO1C [PMID 19710929]; CORO2A [PMID 19710929]; COTL1 [PMID 19710929]; COX4I2 [PMID 19710929]; CPA1 [PMID 19710929]; CPB2 [PMID 19710929]; CPD [PMID 19710929]; CPN1 [PMID 19710929]; CPNE4 [PMID 19710929]; CPT1A [PMID 7892212, 12505311, 16197558, 19710929, 28242381, 30553767]; CRB1 [PMID 19710929]; CREB3L3 [PMID 19710929]; CRIP1 [PMID 19710929]; CRK [PMID 19710929]; CRYGB [PMID 19710929]; CRYL1 [PMID 19710929].
PPARA controls expression of CRYM [PMID 19710929]; CSN3 [PMID 19710929]; CSNK1E [PMID 19710929]; CSRP1 [PMID 19710929]; CSRP3 [PMID 19710929]; CTDSPL [PMID 19710929]; CTHRC1 [PMID 19710929]; CTIF [PMID 19710929]; CTNNA3 [PMID 19710929]; CTNNB1 [PMID 23978332]; CTNS [PMID 19710929]; CTRB2 [PMID 19710929]; CTSB [PMID 19710929]; CTXN1 [PMID 19710929]; CUBN [PMID 19710929]; CUX2 [PMID 19710929]; CYB5A [PMID 19710929]; CYB5R2 [PMID 19710929]; CYFIP2 [PMID 19710929]; CYP11A1 [PMID 19710929]; CYP1A1 [PMID 16972786, 18540824, 18848529, 19710929, 20110263]; CYP1A2 [PMID 19710929]; CYP21A2 [PMID 19710929]; CYP2B6 [PMID 19710929]; CYP2J2 [PMID 19710929].
PPARA controls expression of CYP2U1 [PMID 19710929]; CYP39A1 [PMID 19710929]; CYP3A4 [PMID 19710929]; CYP3A43 [PMID 19710929]; CYP3A5 [PMID 19710929]; CYP3A7 [PMID 19710929]; CYP46A1 [PMID 19710929]; CYP4F2 [PMID 19710929]; DAB2 [PMID 19710929]; DALRD3 [PMID 19710929]; DAO [PMID 19710929]; DAPK1 [PMID 19710929]; DAPK3 [PMID 19710929]; DAXX [PMID 19710929]; DBN1 [PMID 19710929]; DCAF11 [PMID 19710929]; DCBLD1 [PMID 19710929]; DCTN5 [PMID 19710929]; DCUN1D3 [PMID 19710929]; DDA1 [PMID 19710929]; DDIT3 [PMID 19710929]; DDO [PMID 19710929]; DDX21 [PMID 19710929]; DDX24 [PMID 19710929]; DDX25 [PMID 19710929].
PPARA controls expression of DDX6 [PMID 19710929]; DDX60 [PMID 19710929]; DENND10P1 [PMID 19710929]; DGAT2 [PMID 19710929]; DGCR8 [PMID 19710929]; DGKA [PMID 19710929]; DHCR7 [PMID 19710929]; DHRS1 [PMID 19710929]; DHRS11 [PMID 19710929]; DHRS13 [PMID 19710929]; DHX33 [PMID 19710929]; DICER1 [PMID 19710929]; DIO1 [PMID 19710929]; DIP2C [PMID 19710929]; DIRAS2 [PMID 19710929]; DKK2 [PMID 19710929]; DKK3 [PMID 19710929]; DLC1 [PMID 19710929]; DLG5 [PMID 19710929]; DLST [PMID 19710929]; DMKN [PMID 19710929]; DNAI4 [PMID 19710929]; DNAJA2 [PMID 19710929]; DNAJC17 [PMID 19710929]; DNAJC22 [PMID 19710929].
PPARA controls expression of DNAJC7 [PMID 19710929]; DNAJC8 [PMID 19710929]; DNM1 [PMID 19710929]; DNPEP [PMID 19710929]; DOCK10 [PMID 19710929]; DOCK4 [PMID 19710929]; DOCK5 [PMID 19710929]; DOK7 [PMID 19710929]; DOLPP1 [PMID 19710929]; DPH7 [PMID 19710929]; DQX1 [PMID 19710929]; DTWD1 [PMID 19710929]; DUOX1 [PMID 19710929]; DUSP10 [PMID 19710929]; DUSP13B [PMID 19710929]; DUSP22 [PMID 19710929]; DUSP5 [PMID 19710929]; DUSP6 [PMID 19710929]; DUSP8 [PMID 19710929]; DVL2 [PMID 19710929]; DVL3 [PMID 19710929]; DYDC1 [PMID 19710929]; DYDC2 [PMID 19710929]; DYNLRB2 [PMID 19710929]; DYNLT5 [PMID 19710929].
PPARA controls expression of EBF1 [PMID 19710929]; ECHDC3 [PMID 19710929]; ECM1 [PMID 19710929]; EFNA1 [PMID 19710929]; EHHADH [PMID 19751795]; EIF2AK4 [PMID 19710929]; EIF4EBP2 [PMID 19710929]; ELL3 [PMID 19710929]; ELOVL2 [PMID 19710929]; ELOVL3 [PMID 19710929]; ELOVL6 [PMID 19710929]; EMD [PMID 19710929]; EMP3 [PMID 19710929]; ENC1 [PMID 19710929]; ENDOG [PMID 19710929]; ENPP6 [PMID 19710929]; EPB41 [PMID 19710929]; EPB41L5 [PMID 19710929]; EPDR1 [PMID 19710929]; EPHB4 [PMID 19710929]; EPHX2 [PMID 19710929]; ERAL1 [PMID 19710929]; ERCC1 [PMID 19710929]; ERO1B [PMID 19710929]; ESPL1 [PMID 19710929].
PPARA controls expression of ESRRG [PMID 19710929]; ETFA [PMID 19710929]; ETHE1 [PMID 19710929]; ETNPPL [PMID 19710929]; EVA1B [PMID 19710929]; EVL [PMID 19710929]; EXOC3L1 [PMID 19710929]; F10 [PMID 19710929]; F2RL1 [PMID 19710929]; FA2H; FABP1 [PMID 15130092, 16197558, 19710929]; FADS1 [PMID 19710929]; FADS3 [PMID 19710929]; FAH [PMID 19710929]; FAHD2A [PMID 19710929]; FAIM [PMID 19710929]; FAM110B [PMID 19710929]; FAM149A [PMID 19710929]; FAM151A [PMID 19710929]; FAM167A [PMID 19710929]; FAM89B [PMID 19710929]; FAM98B [PMID 19710929]; FANCC [PMID 19710929]; FANCL [PMID 19710929]; FASTKD5 [PMID 19710929].
PPARA controls expression of FBXL13 [PMID 19710929]; FBXL21P [PMID 19710929]; FBXL4 [PMID 19710929]; FBXO43 [PMID 19710929]; FBXO8 [PMID 19710929]; FBXW9 [PMID 19710929]; FCHSD2 [PMID 19710929]; FER [PMID 19710929]; FERMT2 [PMID 19710929]; FGF13 [PMID 19710929]; FGFR2 [PMID 19710929]; FGFR3 [PMID 19710929]; FGFR4 [PMID 19710929]; FHIP1B [PMID 19710929]; FHIP2A [PMID 19710929]; FHL1 [PMID 19710929]; FHL2 [PMID 19710929, 20110263]; FICD [PMID 19710929]; FKBP7 [PMID 19710929]; FKBPL [PMID 19710929]; FLCN [PMID 19710929]; FLRT3 [PMID 19710929]; FLYWCH2 [PMID 19710929]; FMO5 [PMID 19710929]; FNBP1L [PMID 19710929].
PPARA controls expression of FOXI1 [PMID 19710929]; FOXP1 [PMID 19710929]; FRMD3 [PMID 19710929]; FST [PMID 19710929]; FSTL1 [PMID 19710929]; FTH1 [PMID 19710929]; FUT1 [PMID 19710929]; FUT11 [PMID 19710929]; FUZ [PMID 19710929]; FXN [PMID 19710929]; FXYD6 [PMID 19710929]; FZD7 [PMID 19710929]; GABARAPL1 [PMID 19710929]; GABRE [PMID 19710929]; GADD45A [PMID 19710929]; GAL [PMID 19710929]; GALK1 [PMID 19710929]; GALNT11 [PMID 19710929]; GALT [PMID 19710929]; GAMT [PMID 19710929]; GARNL3 [PMID 19710929]; GCA [PMID 19710929]; GCDH [PMID 19710929]; GCKR [PMID 19710929]; GCNT3 [PMID 19710929].
PPARA controls expression of GCOM1 [PMID 19710929]; GDPD1 [PMID 19710929]; GEMIN5 [PMID 19710929]; GET3 [PMID 19710929]; GFRA1 [PMID 19710929]; GGT5 [PMID 19710929]; GHR [PMID 19710929]; GINS2 [PMID 19710929]; GIPC1 [PMID 19710929]; GJA4 [PMID 19710929]; GJB2 [PMID 19710929]; GJB3 [PMID 19710929]; GJB6 [PMID 19710929]; GLCCI1 [PMID 19710929]; GLIPR1 [PMID 19710929, 20110263]; GLIS1 [PMID 19710929]; GLS2 [PMID 19710929]; GLYCTK [PMID 19710929]; GNB1 [PMID 19710929]; GNG12 [PMID 16197558]; GOLPH3L [PMID 19710929]; GPHN [PMID 19710929]; GPN3 [PMID 19710929]; GPR18 [PMID 19710929]; GPR63 [PMID 19710929].
PPARA controls expression of GPRASP2 [PMID 19710929]; GPRC5A [PMID 19710929]; GPRC5C [PMID 19710929]; GPT [PMID 19710929]; GPT2 [PMID 19710929]; GPX2 [PMID 19710929]; GPX7 [PMID 19710929]; GRHL1 [PMID 19710929, 20110263]; GRIA3 [PMID 19710929]; GRIP1 [PMID 19710929]; GRK5 [PMID 19710929]; GRPEL1 [PMID 19710929]; GRPR [PMID 19710929]; GSTO2 [PMID 19710929]; GTF3C4 [PMID 19710929]; GTPBP10 [PMID 19710929]; GUCY1A1 [PMID 19710929]; GUCY2D [PMID 19710929]; GUK1 [PMID 19710929]; GULP1 [PMID 19710929]; H1-0 [PMID 19710929]; H1-6 [PMID 19710929]; H2BC10 [PMID 19710929]; H3-3B [PMID 19710929]; H3C2 [PMID 19710929].
PPARA controls expression of H4C1 [PMID 19710929]; HAAO [PMID 19710929]; HABP2 [PMID 19710929]; HACL1 [PMID 19710929]; HADHA [PMID 16197558]; HADHB [PMID 16197558]; HAPLN3 [PMID 19710929]; HAUS4 [PMID 19710929]; HBP1 [PMID 19710929]; HCFC2 [PMID 19710929]; HCRTR1 [PMID 19710929]; HDAC11 [PMID 19710929]; HDHD5 [PMID 19710929]; HECA [PMID 19710929]; HELLS [PMID 19710929]; HERC4 [PMID 19710929]; HES2 [PMID 19710929]; HIC2 [PMID 19710929]; HIGD1A [PMID 19710929]; HLA-DRA [PMID 19710929]; HLX [PMID 19710929]; HM13 [PMID 19710929]; HMGCS2 [PMID 16197558, 19710929]; HMGXB3 [PMID 19710929]; HMOX1 [PMID 16197558].
PPARA controls expression of HOMER2 [PMID 19710929]; HOXC4 [PMID 19710929]; HOXD11 [PMID 19710929]; HPDL [PMID 19710929]; HPR [PMID 19710929]; HRG [PMID 19710929]; HSPB9 [PMID 19710929]; HUNK [PMID 19710929]; HYAL3 [PMID 19710929]; HYCC1 [PMID 19710929]; IBTK [PMID 19710929]; ICAM1 [PMID 31499122]; ICE2 [PMID 19710929]; ID1 [PMID 19710929]; ID2 [PMID 16197558]; ID3 [PMID 19710929]; IDH2 [PMID 19710929]; IER2 [PMID 19710929]; IFFO2 [PMID 19710929]; IFIT1 [PMID 19710929]; IFIT2 [PMID 19710929]; IFITM2 [PMID 19710929]; IFT122 [PMID 19710929]; IFT52 [PMID 19710929]; IGF2BP2 [PMID 19710929].
PPARA controls expression of IGF2BP3 [PMID 19710929]; IGSF8 [PMID 19710929]; IL12B [PMID 28673093]; IL18R1 [PMID 19710929]; IL1R2 [PMID 19710929]; IL1RL1 [PMID 19710929]; IL1RN [PMID 19710929]; IL21 [PMID 19710929]; IL22RA2 [PMID 19710929]; IL36A [PMID 19710929]; IL7 [PMID 19710929]; ILK [PMID 19710929]; ILVBL [PMID 19710929]; INHBB [PMID 19710929]; INPP5K [PMID 19710929]; INS [PMID 20404010]; INSYN2A [PMID 19710929]; INTS4 [PMID 19710929]; IPO4 [PMID 19710929]; IQGAP1 [PMID 19710929]; IRAK1BP1 [PMID 19710929]; IRF6 [PMID 19710929]; IRF8 [PMID 19710929]; ISCA1 [PMID 16197558]; ITGA6 [PMID 19710929].
PPARA controls expression of ITGB1BP1 [PMID 19710929]; ITGB2 [PMID 19710929]; ITGB6 [PMID 19710929]; ITIH4 [PMID 19710929]; ITPA [PMID 19710929]; JARID2 [PMID 19710929]; JPT1 [PMID 19710929]; JUP [PMID 19710929]; KANK1 [PMID 19710929]; KAT14 [PMID 19710929]; KAT5 [PMID 19710929]; KATNAL2 [PMID 19710929]; KCNJ8 [PMID 19710929]; KDM8 [PMID 19710929]; KEAP1 [PMID 19710929]; KHDRBS3 [PMID 19710929]; KIF4A [PMID 19710929]; KLF10 [PMID 19710929]; KLF11 [PMID 19710929]; KLF3 [PMID 19710929]; KLF6 [PMID 19710929]; KLHDC3 [PMID 19710929]; KLHDC7A [PMID 19710929]; KLHL17 [PMID 19710929]; KLHL36 [PMID 19710929].
PPARA controls expression of KLHL8 [PMID 19710929]; KLRK1 [PMID 19710929]; KPNB1 [PMID 19710929]; KPTN [PMID 19710929]; KRAS [PMID 19710929]; KRT222 [PMID 19710929]; KRT4 [PMID 19710929]; KYAT3 [PMID 19710929]; LAG3 [PMID 19710929]; LAMA4 [PMID 19710929]; LAMA5 [PMID 19710929]; LAS1L [PMID 19710929]; LAT2 [PMID 19710929]; LCN12 [PMID 19710929]; LECT2 [PMID 19710929]; LEPR [PMID 19710929]; LGALS3 [PMID 19710929]; LGALS8 [PMID 19710929]; LGI1 [PMID 19710929]; LGR6 [PMID 19710929]; LIAS [PMID 19710929]; LIM2 [PMID 19710929]; LIME1 [PMID 19710929]; LINGO2 [PMID 19710929]; LIPC [PMID 19710929].
PPARA controls expression of LITAF [PMID 19710929]; LMBR1L [PMID 19710929]; LMNA [PMID 19710929]; LMO4 [PMID 19710929]; LPAR4 [PMID 19710929]; LPCAT1 [PMID 19710929]; LPL [PMID 24752549]; LRCH1 [PMID 19710929]; LRCH3 [PMID 19710929]; LRP5 [PMID 19710929]; LRP6 [PMID 19710929]; LRRC61 [PMID 19710929]; LRRC8D [PMID 19710929]; LRRK2 [PMID 19710929]; LRRN2 [PMID 19710929]; LRRN4 [PMID 19710929]; LTBP1 [PMID 19710929]; LTV1 [PMID 19710929]; LY75 [PMID 19710929]; LY86 [PMID 19710929]; LYRM1 [PMID 19710929]; MAD1L1 [PMID 19710929]; MAF [PMID 19710929]; MAFB [PMID 19710929]; MAGED1 [PMID 19710929].
PPARA controls expression of MAML1 [PMID 19710929]; MAML2 [PMID 19710929]; MAN2A1 [PMID 19710929]; MAN2B2 [PMID 19710929]; MAP3K14 [PMID 19710929]; MAP3K20 [PMID 19710929]; MAP3K3 [PMID 19710929]; MAP3K8 [PMID 19710929]; MAPK8IP1 [PMID 19710929]; MARCKSL1 [PMID 19710929]; MARK2 [PMID 19710929]; MARS2 [PMID 19710929]; MAT2A [PMID 19710929]; MAU2 [PMID 19710929]; MBD4 [PMID 19710929]; MBIP [PMID 19710929]; MBL2 [PMID 19710929]; MBTPS1 [PMID 19710929]; MCAM [PMID 19710929]; MCCC2 [PMID 19710929]; MCHR1 [PMID 19710929]; MCL1 [PMID 19710929]; MCM4 [PMID 19710929]; MDC1 [PMID 19710929]; ME1 [PMID 19710929].
PPARA controls expression of MEAF6 [PMID 19710929]; MECOM [PMID 19710929]; MED1 [PMID 19710929]; MED22 [PMID 19710929]; MEF2B [PMID 19710929]; MEGF6 [PMID 19710929]; MEGF8 [PMID 19710929]; MEIG1 [PMID 19710929]; MEIS2 [PMID 19710929]; MEPE [PMID 19710929]; MERTK [PMID 19710929]; METTL1 [PMID 19710929]; METTL27 [PMID 19710929]; MFNG [PMID 19710929]; MGA [PMID 19710929]; MGST3 [PMID 19710929]; MIB2 [PMID 19710929]; MICAL2 [PMID 19710929]; MID1IP1 [PMID 19710929]; MINDY1 [PMID 19710929]; MINDY2 [PMID 19710929]; MITF [PMID 19710929]; MIX23 [PMID 19710929]; MLH3 [PMID 19710929]; MLLT11 [PMID 19710929].
PPARA controls expression of MMACHC [PMID 19710929]; MMP3 [PMID 19710929]; MN1 [PMID 19710929]; MOB3B [PMID 19710929]; MOK [PMID 19710929]; MORC4 [PMID 19710929]; MOXD1 [PMID 19710929]; MPPED1 [PMID 19710929]; MRGPRF [PMID 19710929]; MRPL46 [PMID 19710929]; MSH5 [PMID 19710929]; MST1R [PMID 19710929]; MTCP1 [PMID 19710929]; MTG2 [PMID 19710929]; MTHFD2 [PMID 19710929]; MTHFD2L [PMID 19710929]; MTR [PMID 19710929]; MUTYH [PMID 19710929]; MVP [PMID 19710929]; MYH10 [PMID 19710929]; MYO1D [PMID 19710929]; MYRIP [PMID 19710929]; N4BP2L1 [PMID 19710929]; NAA80 [PMID 19710929]; NACC2 [PMID 19710929].
PPARA controls expression of NAGA [PMID 19710929]; NAGK [PMID 19710929]; NANOS1 [PMID 19710929]; NAP1L4 [PMID 19710929]; NAPSA [PMID 19710929]; NCALD [PMID 19710929]; NCKAP5 [PMID 19710929]; NCKIPSD [PMID 19710929]; NCOA6 [PMID 19710929]; NDN [PMID 19710929]; NDP [PMID 19710929]; NEB [PMID 19710929]; NECAP2 [PMID 19710929]; NEFH [PMID 19710929]; NEK6 [PMID 19710929]; NFKBIZ [PMID 19710929]; NFRKB [PMID 19710929]; NFXL1 [PMID 19710929]; NFYA [PMID 19710929]; NIBAN1 [PMID 19710929]; NID2 [PMID 19710929]; NIPSNAP2 [PMID 19710929]; NISCH [PMID 19710929]; NKX3-2 [PMID 19710929]; NLGN1 [PMID 19710929].
PPARA controls expression of NLRP14 [PMID 19710929]; NME3 [PMID 19710929]; NMUR2 [PMID 19710929]; NOS3; NOSTRIN [PMID 19710929]; NPAS2 [PMID 9012850, 19710929, 24196956]; NPC1 [PMID 19710929]; NPHS2 [PMID 19710929]; NPR1 [PMID 19710929]; NPR2 [PMID 19710929]; NR0B2 [PMID 19710929]; NR1H3 [PMID 12595494]; NR4A2 [PMID 19710929]; NRM [PMID 19710929]; NSD1 [PMID 19710929]; NSMAF [PMID 19710929]; NSUN3 [PMID 19710929]; NSUN6 [PMID 19710929]; NT5E [PMID 19710929]; NTAN1 [PMID 19710929]; NTS [PMID 19710929]; NUAK1 [PMID 19710929]; NUDT16L1 [PMID 19710929]; NUDT18 [PMID 19710929]; NUDT4 [PMID 19710929].
PPARA controls expression of NUMBL [PMID 19710929]; NUP214 [PMID 19710929]; NUP62 [PMID 19710929]; NUP88 [PMID 19710929]; NXPE4 [PMID 19710929]; OASL [PMID 19710929]; OAT [PMID 19710929]; OBI1 [PMID 19710929]; OCEL1 [PMID 19710929]; OCRL [PMID 19710929]; ODC1 [PMID 19710929]; OOEP [PMID 19710929]; ORC5 [PMID 19710929]; OSBPL3 [PMID 19710929]; OSCAR [PMID 19710929]; OTC [PMID 19710929]; OTUD3 [PMID 19710929]; OTUD5 [PMID 19710929]; OVGP1 [PMID 19710929]; OVOL2 [PMID 19710929]; OXSM [PMID 19710929]; OXTR [PMID 19710929]; PACRG [PMID 19710929]; PACSIN2 [PMID 19710929]; PADI2 [PMID 19710929].
PPARA controls expression of PAF1 [PMID 19710929]; PAFAH1B3 [PMID 19710929]; PAK1IP1 [PMID 19710929]; PAK2 [PMID 19710929]; PAN2 [PMID 19710929]; PANK1 [PMID 19710929]; PANX3 [PMID 19710929]; PAQR4 [PMID 19710929]; PAQR6 [PMID 19710929]; PARP3 [PMID 19710929]; PATL1 [PMID 19710929]; PAX7 [PMID 19710929]; PBX4 [PMID 19710929]; PCBP4 [PMID 19710929]; PCDH9 [PMID 19710929]; PCDHB14 [PMID 19710929]; PCDHB5 [PMID 19710929]; PCED1B [PMID 19710929]; PCK1 [PMID 16197558, 19710929]; PCSK5 [PMID 19710929]; PCYT2 [PMID 19710929]; PDCD1 [PMID 19710929]; PDCL [PMID 19710929]; PDCL2 [PMID 19710929]; PDE3A [PMID 19710929].
PPARA controls expression of PDGFRA [PMID 19710929]; PDIK1L [PMID 19710929]; PDK4 [PMID 19710929]; PDSS1 [PMID 19710929]; PDZK1 [PMID 16197558]; PEAK1 [PMID 19710929]; PEG10 [PMID 19710929]; PEMT [PMID 19710929]; PEX11G [PMID 19710929]; PEX19 [PMID 19710929]; PFKM [PMID 19710929]; PFN1 [PMID 19710929]; PGBD5 [PMID 19710929]; PGF [PMID 19710929]; PGM2 [PMID 19710929]; PGM2L1 [PMID 19710929]; PHACTR2 [PMID 19710929]; PHGDH [PMID 19710929]; PHKA2 [PMID 19710929]; PHKG2 [PMID 19710929]; PHLDA3 [PMID 19710929]; PHLPP1 [PMID 19710929]; PHLPP2 [PMID 19710929]; PHYHD1 [PMID 19710929]; PI4K2B [PMID 19710929].
PPARA controls expression of PI4KB [PMID 19710929]; PIK3IP1 [PMID 19710929]; PIK3R1 [PMID 19710929]; PIN1 [PMID 19710929]; PIP4P2 [PMID 19710929]; PIR [PMID 19710929]; PKHD1 [PMID 19710929]; PKIB [PMID 19710929]; PKLR [PMID 19710929]; PLA2G15 [PMID 19710929]; PLAG1 [PMID 19710929]; PLCD4 [PMID 19710929]; PLCG2 [PMID 19710929]; PLCL2 [PMID 19710929]; PLEKHF1 [PMID 19710929]; PLEKHG4 [PMID 19710929]; PLIN2 [PMID 16197558, 19710929]; PLIN4 [PMID 19710929]; PLK2 [PMID 19710929]; PLPPR1 [PMID 19710929]; PMP22 [PMID 19710929]; PNRC1 [PMID 19710929]; PNRC2 [PMID 19710929]; POC5 [PMID 19710929]; POFUT1 [PMID 19710929].